Organism: Homo sapiens
Source: miRTarBase
Content: experimentally tested microRNA to target interactions; genes are those of the organism named

Weak evidence from HITS-CLIP, PMID 19536157 (18):
SHE TTC39C RNF125 GRM1 OLR1 TMEM132E-DT CRCP ZNF549 STUM TERF1 ZNF154 SNRPD3 PSMF1 TMPRSS11BNL FSTL3 COA4 PHF7 SH3D19

Weak evidence from HITS-CLIP, PMID 21572407 (1):
KHDC4

Weak evidence from HITS-CLIP, PMID 23313552 (27):
- CFAP97D1 (CFAP97 domain containing 1)
- PARD6B (par-6 family cell polarity regulator beta)
- PLXNA3 (plexin A3)
- GLG1 (golgi glycoprotein 1)
- PPIL4 (peptidylprolyl isomerase like 4)
- TVP23C (trans-golgi network vesicle protein 23 homolog C)
- SIX4 (SIX homeobox 4)
- FAHD1 (FAH domain containing oxaloacetate decarboxylase 1)
- MCTS1 (MCTS1 re-initiation and release factor)
- UBXN2A (UBX domain protein 2A)
- IRAK1BP1 (interleukin 1 receptor associated kinase 1 binding protein 1)
- NAA30 (N-alpha-acetyltransferase 30, NatC catalytic subunit)
- OR7D2 (olfactory receptor family 7 subfamily D member 2)
- DDX19B (DEAD-box helicase 19B)
- IRGQ (immunity related GTPase Q)
- CENPL (centromere protein L)
- STK4 (serine/threonine kinase 4)
- HMX3 (H6 family homeobox 3)
- PLAC8 (placenta associated 8)
- AAR2 (AAR2 splicing factor)
- MRPS21 (mitochondrial ribosomal protein S21)
- DCTN6 (dynactin subunit 6)
- DOCK7 (dedicator of cytokinesis 7)
- ZNF383 (zinc finger protein 383)
- RTL8C (retrotransposon Gag like 8C)
- OSCAR (osteoclast associated Ig-like receptor)
- ITPRIPL2 (ITPRIP like 2)

Weak evidence from HITS-CLIP, PMID 23706177 (6):
KCNE4 MIGA1 ZNF292 RPL12 DNAJC28 SUSD5

Weak evidence from HITS-CLIP, PMID 23824327 (58):
AAK1, ABCF3, BBS5, CHAF1B, ELOVL6, ENTPD1, FBXL20, FRMD8, FUS, GJD3, GK5, GOSR1, GOSR2, GPR75, HACE1, HAUS3, HEBP2, IGF2R, IMP4, KLHDC8A, KLK2, LLGL1, MAGI3, MCCC2, MED17,
MED28, MEI1, METTL27, MYBPC1, MYPN, OTUD7B, PAK4, PCCB, POFUT2, POPDC2, PRECSIT, PRSS21, RIPOR2, RNF135, S1PR2, SBNO1, SELPLG, SFT2D2, SLC11A2, SLC25A16, SLC35E2A, SORD, STRN3, SUGT1, TBC1D15,
TBCCD1, TRIM16L, UFM1, VEGFC, WASF3, ZNF284, ZNF445, ZNF554

Weak evidence from HITS-CLIP, PMID 24906430 (1):
GMPR

Weak evidence from HITS-CLIP, PMID 27418678 (4):
HSBP1, KLHL11, COX6B1, OTULIN

Weak evidence from HITS-CLIP, PMID 28735896 (5):
BCAS3, UQCRFS1, FURIN, PATZ1, OCLN

Weak evidence from PAR-CLIP, PMID 20371350 (2):
- YTHDF1 (YTH N6-methyladenosine RNA binding protein F1)
- ACVR2A (activin A receptor type 2A)

Weak evidence from PAR-CLIP, PMID 21572407 (35):
- PIK3R1 (phosphoinositide-3-kinase regulatory subunit 1)
- RPS15A (ribosomal protein S15a)
- VWA7 (von Willebrand factor A domain containing 7)
- ZNF417 (zinc finger protein 417)
- LIMD1 (LIM domain containing 1)
- ZC3HAV1 (zinc finger CCCH-type containing, antiviral 1)
- ZNF331 (zinc finger protein 331)
- DNAH10OS (dynein axonemal heavy chain 10 opposite strand)
- NPY4R (neuropeptide Y receptor Y4)
- ZNF460 (zinc finger protein 460)
- CNBP (CCHC-type zinc finger nucleic acid binding protein)
- GON7 (GON7 subunit of KEOPS complex)
- CXCL10 (C-X-C motif chemokine ligand 10)
- TOR1AIP1 (torsin 1A interacting protein 1)
- SLC24A4 (solute carrier family 24 member 4)
- PDE12 (phosphodiesterase 12)
- ZBTB44 (zinc finger and BTB domain containing 44)
- FUT1 (fucosyltransferase 1 (H blood group))
- SSH2 (slingshot protein phosphatase 2)
- PARP2 (poly(ADP-ribose) polymerase 2)
- PEX2 (peroxisomal biogenesis factor 2)
- XRCC2 (X-ray repair cross complementing 2)
- EMC1 (ER membrane protein complex subunit 1)
- SSH3 (slingshot protein phosphatase 3)
- PPP1R1A (protein phosphatase 1 regulatory inhibitor subunit 1A)
- MRPS10 (mitochondrial ribosomal protein S10)
- AKR7A2 (aldo-keto reductase family 7 member A2)
- GAPVD1 (GTPase activating protein and VPS9 domains 1)
- ATP8B3 (ATPase phospholipid transporting 8B3)
- PON1 (paraoxonase 1)
- F2RL2 (coagulation factor II thrombin receptor like 2)
- SACK1F (scaffolding CK1 anchoring protein F)
- WDR13 (WD repeat domain 13)
- SMU1 (SMU1 DNA replication regulator and spliceosomal factor)
- EIF3H (eukaryotic translation initiation factor 3 subunit H)

Weak evidence from PAR-CLIP, PMID 22012620 (5):
- DPY19L3 (dpy-19 like C-mannosyltransferase 3)
- TPR (translocated promoter region, nuclear basket protein)
- TMEM86A (transmembrane protein 86A)
- WNT10A (Wnt family member 10A)
- RUNX1 (RUNX family transcription factor 1)

Weak evidence from PAR-CLIP, PMID 22291592 (6):
DCTN5, BCL11B, TLN2, PARVB, SYNGR1, GRK6

Weak evidence from PAR-CLIP, PMID 23446348 (7):
- C1orf35 (chromosome 1 open reading frame 35)
- F8A2 (coagulation factor VIII associated 2)
- F8A3 (coagulation factor VIII associated 3)
- MLH1 (mutL homolog 1)
- TOMM5 (translocase of outer mitochondrial membrane 5)
- UBB (ubiquitin B)
- UGDH (UDP-glucose 6-dehydrogenase)

Weak evidence from PAR-CLIP, PMID 23592263 (11):
STMP1, NUFIP2, IKZF3, KIAA1614, PLXND1, MRI1, ARMH3, SRSF3, ZBTB34, PSMD3, B4GALNT4

Weak evidence from PAR-CLIP, PMID 26701625 (24):
AHCYL2, ATG12, CAPN5, CELF1, CLDN4, DAZAP1, DLG5, FAM53C, FIGNL1, LASP1, MAFK, MID1IP1, MTHFD1, NF2, NLGN2, NTSR1, PCNP, PKM, PSMG4, RALY, SLC7A5, TIRAP, TRAF7, WBP11

Weak evidence from PAR-CLIP, PMID 27292025 (47):
- TNPO1 (transportin 1)
- PRXL2C (peroxiredoxin like 2C)
- RHPN2 (rhophilin Rho GTPase binding protein 2)
- EVC (EvC ciliary complex subunit 1)
- LIPA (lipase A, lysosomal acid type)
- VHL (von Hippel-Lindau tumor suppressor)
- CD300LD (CD300 molecule like family member d)
- BROX (BRO1 domain and CAAX motif containing)
- EXOSC2 (exosome component 2)
- FBXO47 (F-box protein 47)
- FOXJ3 (forkhead box J3)
- ZNF451 (zinc finger protein 451)
- TMEM169 (transmembrane protein 169)
- FAM117B (family with sequence similarity 117 member B)
- CAD (carbamoyl-phosphate synthetase 2, aspartate transcarbamylase, and dihydroorotase)
- LAMC3 (laminin subunit gamma 3)
- TATDN3 (TatD DNase domain containing 3)
- RETREG3 (reticulophagy regulator family member 3)
- RHNO1 (RAD9-HUS1-RAD1 interacting nuclear orphan 1)
- VHLL (VHL like)
- WT1 (WT1 transcription factor)
- CCDC8 (coiled-coil domain containing 8 subunit of 3M complex)
- MARCHF6 (membrane associated ring-CH-type finger 6)
- RPL7L1 (ribosomal protein L7 like 1)
- ADGRL1 (adhesion G protein-coupled receptor L1)
- ZNF844 (zinc finger protein 844)
- HACD2 (3-hydroxyacyl-CoA dehydratase 2)
- HERPUD1 (homocysteine inducible ER protein with ubiquitin like domain 1)
- MTX3 (metaxin 3)
- ARSL (arylsulfatase L)
- DDX52 (DExD-box helicase 52)
- RPL14 (ribosomal protein L14)
- DSEL (dermatan sulfate epimerase like)
- TRPV1 (transient receptor potential cation channel subfamily V member 1)
- PAPLN (papilin, proteoglycan like sulfated glycoprotein)
- PRND (prion like protein doppel)
- ZNF699 (zinc finger protein 699)
- KLF10 (KLF transcription factor 10)
- CARD6 (caspase recruitment domain family member 6)
- CYP4F3 (cytochrome P450 family 4 subfamily F member 3)
- CAPZB (capping actin protein of muscle Z-line subunit beta)
- SMTNL2 (smoothelin like 2)
- RPL23 (ribosomal protein L23)
- MCRIP2 (MAPK regulated corepressor interacting protein 2)
- DFFB (DNA fragmentation factor subunit beta)
- TRAPPC2B (trafficking protein particle complex subunit 2B)
- LPIN3 (lipin 3)

microRNA: hsa-miR-5189-5p
